Possible Homo sapiens genes, matched automatically to the figure's text: MDM2, PRIMA1, BAX

Caption: Therapies targeting p53 functions. p53 is stabilized and accumulates upon environmental stresses such as DNA damage or oncogene activation, resulting in cell cycle arrest or cell death. AKT activation through the PI3K pathway can phosphorylate cytoplasmic MDM2, resulting in its nuclear import. Nuclear MDM2 ubiquitinates p53 and targets it for proteasomal degradation in the cytoplasm. RITA binds to p53 and interferes with the interaction of MDM2 and p53, enabling activation of p53. Agents such as PRIMA-1 restore the ability of mutant p53 to bind to the p53 transcriptional response elements of target genes and CP-31398 stabilizes the DNA binding domain of mutant and wild-type p53
Paper: Targeted therapies for non-HPV-related head and neck cancer: challenges and opportunities in the context of predictive, preventive, and personalized medicine. Linah A. Shahoumi, et al. EPMA J. 2019 Sep;10(3):291-305. PMC6695454, F3
Pathway figure: Therapies targeting p53 functions
